CK0106023
organism not stated, Comparative Toxicogenomics Database, MeSH C487201

CK0106023 results in decreased activity of protein:
- KIF11 (PMID 21899292)
